MIBiG BGC0000265: rhodomycin

Organism: Streptomyces purpurascens (NCBI taxon 1924)
Biosynthetic class: PKS
Locus: U10405.2
Annotation: completeness unknown, quality questionable.

Compounds
rhodomycin: C36H48N2O12, 700.3207 Da; SMILES CC[C@]1(C[C@@H](C2=C(C3=C(C(=C2[C@H]1OC4CC(C(C(O4)C)O)N(C)C)O)C(=O)C5=C(C3=O)C(=CC=C5)O)O)OC6CC(C(C(O6)C)O)N(C)C)O; bioactivity: antibacterial, cytotoxic; database ids pubchem:5351236

Genes, in cluster order
rdmA (AAA83420.1; 143 aa, + strand): RdmA. predicted role: biosynthetic, additional; domains PF07366
rdmB (AAA83421.1; 374 aa, + strand): RdmB. predicted role: biosynthetic, additional
rdmC (AAA83422.1; 298 aa, + strand): RdmC. predicted role: biosynthetic, additional; domains PF00561, Abhydrolase_6
rdmD (AAA83423.1; 237 aa, + strand): RdmD. predicted role: biosynthetic, additional
rdmE (AAA83424.1; 535 aa, + strand): RdmE. predicted role: biosynthetic, additional; domains DAO
rdmF (AAA83425.2; 346 aa, - strand): RdmF. predicted role: biosynthetic, additional
rdmG (AAL24449.1; 471 aa, + strand): RdmG. predicted role: biosynthetic, additional
rdmH (AAL24450.1; 428 aa, + strand): RdmH. predicted role: biosynthetic, additional; domains MGT
rdmI (AAL24451.1; 433 aa, + strand): RdmI. predicted role: biosynthetic, additional; domains DegT_DnrJ_EryC1, Aminotran_5
rdmJ (AAL24452.1; 264 aa, + strand): RdmJ. predicted role: biosynthetic, additional; domain order PKS_KR
rdmK (AAL24453.1; 452 aa, + strand): RdmK. predicted role: biosynthetic, additional; domain order Polyketide_cyc2 - Polyketide_cyc2
rdmL (AAL24454.1; 26 aa, - strand): RdmL

References: PMID 8081500, PMID 775